(2,5-Anhydro-Man)1 (GlcA)4 (GlcN)1 (GlcNAc)3 (S)1
KEGG glycan G12028

Properties
Mass: 1717.5
Composition: (2,5-Anhydro-Man)1 (GlcA)4 (GlcN)1 (GlcNAc)3 (S)1

Cross-references
CCSD
:
30558
